(R)-2-Oxo-3-methylpentanoate (cpd03577) in ModelSEED biochemistry

formula C6H9O3, charge -1, mass 129.0; SMILES CC[C@@H](C)C(=O)C(=O)[O-]; InChIKey JVQYSWDUAOAHFM-SCSAIBSYSA-M

Synonyms: (3R)-3-Methyl-2-oxopentanoic acid; (R)-2-Oxo-3-methylpentanoic acid

KEGG C06008; BiGG 3mop

Formed in:
- 2,3-Dihydroxy-3-methylvalerate => H2O + (R)-2-Oxo-3-methylpentanoate (rxn09889, EC 4.2.1.9)
- H2O + NAD + L-Isoleucine <=> NADH + NH3 + H+ + (R)-2-Oxo-3-methylpentanoate (rxn09896, EC 1.4.1.9)